MNXR99577: Ferrioxamine G fe transport via ABC system periplasm

Reaction: Ferrioxamine-G-fe (MNXM146394) [side 1] + H(+) (MNXM1) [side 1] + ADP (MNXM40333) [side 1] + phosphate (MNXM9) [side 1] = Ferrioxamine-G-fe (MNXM146394) [side 2] + ATP (MNXM3) [side 1] + H2O (WATER) [side 1]
Mass and charge balanced. Transport between compartments.
Compounds:
- Ferrioxamine-G-fe (MNXM146394; biggM:feroxGfe)
- H(+) (MNXM1; mnx:PROTON), H, charge 1, SMILES [H+]
- ADP (MNXM40333; chebi:456216), C10H12N5O10P2, charge -3, SMILES NC1=NC=NC2=C1N=CN2[C@@H]1O[C@H](COP(=O)([O-])OP(=O)([O-])[O-])[C@@H](O)[C@H]1O
- phosphate (MNXM9; chebi:43474), HO4P, charge -2, SMILES [H]OP(=O)([O-])[O-]
- ATP (MNXM3; chebi:30616), C10H12N5O13P3, charge -4, SMILES NC1=NC=NC2=C1N=CN2[C@@H]1O[C@H](COP(=O)([O-])OP(=O)([O-])OP(=O)([O-])[O-])[C@@H](O)[C@H]1O
- H2O (WATER; mnx:WATER), H2O, charge 0, SMILES [H]O[H]

The same reaction in each source database:
- BiGG FEROXGFEabcpp (Ferrioxamine G fe transport via ABC system periplasm): ADP C10H12N5O10P2 [cytosol] + H+ [cytosol] + Phosphate [cytosol] + Ferrioxamine-G-fe [cytosol] = ATP C10H12N5O13P3 [cytosol] + H2O H2O [cytosol] + Ferrioxamine-G-fe [periplasm]
